Organism: Rickettsia rickettsii (strain Sheila Smith)

Member: Phosphatidylglycerol--prolipoprotein diacylglyceryl transferase, gene lgt (A1G_00460), UniProt A8GQK5, EC 2.5.1.145
  L-cysteinyl-[prolipoprotein] + a 1,2-diacyl-sn-glycero-3-phospho-(1'-sn-glycerol) = an S-1,2-diacyl-sn-glyceryl-L-cysteinyl-[prolipoprotein] + sn-glycerol 1-phosphate + H(+) [RHEA:56712]
  Location: Cell inner membrane; Multi-pass membrane protein
  Evidence for the pathway: by sequence model

Pathway: lipoprotein biosynthesis (diacylglyceryl transfer) (protein modification) in Rickettsia rickettsii (strain Sheila Smith).
